Left side:
- N-terminal glycyl-L-lysyl-L-glutamyl-[protein]: GENERIC:15140; reactive part N-terminal glycyl-L-lysyl-L-glutamate residue (CHEBI:142597)
- 3 x S-adenosyl-L-methionine [S-adenosyl-L-methionine zwitterion]: CHEBI:59789; formula C15H23N6O5S, charge 1; SMILES C[S+](CC[C@H]([NH3+])C(=O)[O-])C[C@H]1O[C@@H](n2cnc3c(N)ncnc32)[C@H](O)[C@@H]1O
Right side:
- N-terminal N,N,N-trimethyl-glycyl-L-lysyl-L-glutamyl-[protein]: GENERIC:15143; reactive part N-terminal N,N,N-trimethyl-glycyl-L-lysyl-L-glutamate residue (CHEBI:142600)
- 3 x S-adenosyl-L-homocysteine [S-adenosyl-L-homocysteine zwitterion]: CHEBI:57856; formula C14H20N6O5S, charge 0; SMILES Nc1ncnc2c1ncn2[C@@H]1O[C@H](CSCC[C@H]([NH3+])C(=O)[O-])[C@@H](O)[C@H]1O
- 3 x H(+) [hydron]: CHEBI:15378; formula H, charge 1; SMILES [H+]
Reaction SMILES (left to right): *C(=O)[C@H](CCC(=O)[O-])NC(=O)[C@H](CCCC[NH3+])NC(=O)C[NH3+].C[S+](CC[C@H]([NH3+])C(=O)[O-])C[C@H]1O[C@@H](N2C=NC3=C2N=CN=C3N)[C@H](O)[C@@H]1O.C[S+](CC[C@H]([NH3+])C(=O)[O-])C[C@H]1O[C@@H](N2C=NC3=C2N=CN=C3N)[C@H](O)[C@@H]1O.C[S+](CC[C@H]([NH3+])C(=O)[O-])C[C@H]1O[C@@H](N2C=NC3=C2N=CN=C3N)[C@H](O)[C@@H]1O>>*C(=O)[C@H](CCC(=O)[O-])NC(=O)[C@H](CCCC[NH3+])NC(=O)C[N+](C)(C)C.NC1=NC=NC2=C1N=CN2[C@@H]1O[C@H](CSCC[C@H]([NH3+])C(=O)[O-])[C@@H](O)[C@H]1O.NC1=NC=NC2=C1N=CN2[C@@H]1O[C@H](CSCC[C@H]([NH3+])C(=O)[O-])[C@@H](O)[C@H]1O.NC1=NC=NC2=C1N=CN2[C@@H]1O[C@H](CSCC[C@H]([NH3+])C(=O)[O-])[C@@H](O)[C@H]1O.[H+].[H+].[H+]
Status: approved, chemically balanced.

Enzymes curated in Swiss-Prot (7 proteins, 7 organisms):
- Homo sapiens (Human): METTL13, eEF1A lysine and N-terminal methyltransferase (Q8N6R0; physiological direction left-to-right; experimental; PMID:30143613, PMID:30612740)
- Bos taurus (Bovine): METTL13, eEF1A lysine and N-terminal methyltransferase (A5PK19; by similarity)
- Danio rerio (Zebrafish) (Brachydanio rerio): mettl13, eEF1A lysine and N-terminal methyltransferase (A5WVX1; by similarity)
- Drosophila melanogaster (Fruit fly): CG2614, eEF1A lysine and N-terminal methyltransferase homolog (Q9VIK9; by similarity)
- Drosophila pseudoobscura pseudoobscura (Fruit fly): GA15401, eEF1A lysine and N-terminal methyltransferase homolog (Q29LW1; by similarity)
- Mus musculus (Mouse): Mettl13, eEF1A lysine and N-terminal methyltransferase (Q91YR5; by similarity)
- Xenopus laevis (African clawed frog): mettl13, eEF1A lysine and N-terminal methyltransferase (Q6NTR1; by similarity)

Literature: PMID:30143613

These participants make up RHEA:58440: N-terminal glycyl-L-lysyl-L-glutamyl-[protein] + 3 S-adenosyl-L-methionine = N-terminal N,N,N-trimethyl-glycyl-L-lysyl-L-glutamyl-[protein] + 3 S-adenosyl-L-homocysteine + 3 H(+)
Comment: Multi-step reaction: RHEA:58444 + RHEA:58448 + RHEA:58452.
